# CCNC-CDK3 complex

Organism: Homo sapiens
Source: CORUM
Purification: coimmunoprecipitation
Reference: PMID 15084261

A non-cdk8-associated cellular pool of cyclin C combines with cdk3 to stimulate pRb phosphorylation at S807/811 during the G0/G1 transition, and that this phosphorylation is required for cells to exit G0 efficiently.

Subunits (2):
- CCNC (cyclin C): Cyclin-C
- CDK3 (cyclin dependent kinase 3): Cyclin-dependent kinase 3

Functions: cell cycle
